UQCC3: pathway-derived functional interactions
Reactome functional interaction network. Organism: Homo sapiens.

UQCC3 acts on [catalysis, shared input] CYC1, UQCRC1, UQCRC2, UQCRH.
UQCC3 is functionally linked, without direction, to [same complex, shared input] MT-CYB, UQCC1, UQCC2, UQCC5, UQCC6, UQCRB, UQCRQ.